Class: enzyme

Ligands:
MI-1148 (inhibitor, inhibition; pKi 11.3; human; PMID 25974265)
[this target] inhibitor peptide (inhibitor, inhibition; pKi 7.6; human; PMID 17537721)
peptide 18 [PMID: 24350995] (inhibitor, inhibition; pKi 8.4; human; PMID 24350995)
phenylacetyl-Arg-Val-Arg-4-amidinobenzylamide (inhibitor, inhibition; pKi 9.1; human; PMID 20038105)

Target: furin, paired basic amino acid cleaving enzyme
Family: S8: Subtilisin
Genes: human FURIN; mouse Furin; rat Furin